MNXR131024: aldehyde oxidase

Reaction: citral + 2,6-dichloroindophenol + H2O = geranate + H(+) + Reduced 2,6-Dichlorophenolindophenol
Mass and charge balanced.
Compounds:
- citral (MNXM1368413; chebi:23316), C10H16O, charge 0, SMILES CC(C)=CCCC(C)=CC=O
- 2,6-dichloroindophenol (MNXM4271; chebi:945), C12H7Cl2NO2, charge 0, SMILES O=C1C(Cl)=CC(=NC2=CC=C(O)C=C2)C=C1Cl
- H2O (WATER; mnx:WATER), H2O, charge 0, SMILES [H]O[H]
- geranate (MNXM1370332; chebi:67260), C10H15O2, charge -1, SMILES CC(C)=CCC/C(C)=C/C(=O)[O-]
- H(+) (MNXM1; mnx:PROTON), H, charge 1, SMILES [H+]
- Reduced 2,6-Dichlorophenolindophenol (MNXM3706; chebi:179421), C12H9Cl2NO2, charge 0, SMILES OC1=CC=C(NC2=CC(Cl)=C(O)C(Cl)=C2)C=C1
EC numbers: 1.2.3.1 (aldehyde oxidase)

The same reaction in each source database:
- SABIO-RK 12034: H2O + 2,6-Dichloroindophenol + Citral = Reduced 2,6-dichlorophenolindophenol + 3,7-Dimethylocta-2,6-dienoic acid
